MNXR205208: reaction in the MetaNetX namespace

Reaction: CMP + Sialyl-3-paragloboside = CMP-N-acetyl-beta-neuraminate + Paragloboside
Not balanced or not checked.
Compounds:
- CMP (MNXM1103302; chebi:60377), C9H12N3O8P, charge -2, SMILES NC1=NC(=O)N([C@@H]2O[C@H](COP(=O)([O-])[O-])[C@@H](O)[C@H]2O)C=C1
- Sialyl-3-paragloboside (MNXM1563890; vmhM:acngal14acglcgalgluside_hs), C56H95N3O31*, charge -1, SMILES [*]C(=O)N[C@@H](CO[C@@H]1O[C@H](CO)[C@@H](O[C@@H]2O[C@H](CO)[C@H](O)[C@H](O[C@@H]3O[C@H](CO)[C@@H](O[C@@H]4O[C@H](CO)[C@H](O)[C@H](O[C@]5(C(=O)[O-])C[C@H](O)[C@@H](NC(C)=O)C([C@H](O)[C@H](O)CO)O5)[C@H]4O)[C@H](O)[C@H]3NC(C)=O)[C@H]2O)[C@H](O)[C@H]1O)[C@H](O)/C=C/CCCCCCCCCCCCC
- CMP-N-acetyl-beta-neuraminate (MNXM1103953; chebi:57812), C20H29N4O16P, charge -2, SMILES CC(=O)N[C@H]1[C@H]([C@H](O)[C@H](O)CO)O[C@](OP(=O)([O-])OC[C@H]2O[C@@H](N3C=CC(N)=NC3=O)[C@H](O)[C@@H]2O)(C(=O)[O-])C[C@@H]1O
- Paragloboside (MNXM1563818; vmhM:M02683), C45H79N2O23*, charge 0, SMILES [*]C(=O)N[C@@H](CO[C@@H]1O[C@H](CO)[C@@H](O[C@@H]2O[C@H](CO)[C@H](O)[C@H](O[C@@H]3O[C@H](CO)[C@@H](O[C@@H]4O[C@H](CO)[C@H](O)[C@H](O)[C@H]4O)[C@H](O)[C@H]3NC(C)=O)[C@H]2O)[C@H](O)[C@H]1O)[C@H](O)/C=C/CCCCCCCCCCCCC

The same reaction in each source database:
- VMH HMR_0876: CMP-N-acetyl-beta-neuraminate(2-) + Paragloboside => h + CMP + Sialyl-3-paragloboside
